Transport, Inner Membrane in Escherichia coli UTI89 (part 2 of 2)
Subsystem of iUTI89_1310, a genome-scale metabolic model of Escherichia coli UTI89. It holds 325 reactions and 231 genes.

169. 4-aminobutyrate transport in via proton symport (periplasm) (ABUTt2pp)
   4-Aminobutanoate [periplasm] + H+ [periplasm] => 4-Aminobutanoate [cytosol] + H+ [cytosol]
   Genes: gabP

170. L-glutamate transport via proton symport, reversible (periplasm) (GLUt2rpp)
   L-Glutamate [periplasm] + H+ [periplasm] <=> L-Glutamate [cytosol] + H+ [cytosol]
   Genes: gltP

171. Na+/glutamate symport (periplasm) (GLUt4pp)
   L-Glutamate [periplasm] + Sodium [periplasm] => L-Glutamate [cytosol] + Sodium [cytosol]
   Genes: UTI89_C4198

172. Maltose transport via ABC system (periplasm) (MALTabcpp), EC 3.6.3.19
   ATP [cytosol] + H2O [cytosol] + Maltose [periplasm] => ADP [cytosol] + H+ [cytosol] + Maltose [cytosol] + Phosphate [cytosol]
   Genes: malE and malF and malG and malK

173. Maltose transport via PEP:Pyr PTS (periplasm) (MALTptspp)
   Maltose [periplasm] + Phosphoenolpyruvate [cytosol] => Maltose 6'-phosphate [cytosol] + Pyruvate [cytosol]
   Genes: crr and malX and ptsH and ptsI

174. Glyceraldehyde facilitated diffusion (periplasm) (GLYALDtpp)
   D-Glyceraldehyde [periplasm] <=> D-Glyceraldehyde [cytosol]
   Genes: glpF

175. Mannose-6-phosphate transport via phosphate antiport (periplasm) (MAN6Pt6_2pp)
   D-Mannose 6-phosphate [periplasm] + 2 Phosphate [cytosol] => D-Mannose 6-phosphate [cytosol] + 2 Phosphate [periplasm]
   Genes: uhpT

176. Glycine betaine transport via ABC system (periplasm) (GLYBabcpp)
   ATP [cytosol] + Glycine betaine [periplasm] + H2O [cytosol] => ADP [cytosol] + Glycine betaine [cytosol] + H+ [cytosol] + Phosphate [cytosol]
   Genes: yehW and yehX and yehY and yehZ

177. Glycine betaine transport via proton symport (periplasm) (GLYBt2pp_copy1)
   Glycine betaine [periplasm] + H+ [periplasm] => Glycine betaine [cytosol] + H+ [cytosol]
   Genes: proP

178. D-mannose transport via PEP:Pyr PTS (periplasm) (MANptspp)
   D-Mannose [periplasm] + Phosphoenolpyruvate [cytosol] => D-Mannose 6-phosphate [cytosol] + Pyruvate [cytosol]
   Genes: manX and manY and manZ and ptsH and ptsI

179. L-Lyxose transport via proton symport (periplasm) (LYXt2pp)
   H+ [periplasm] + L-Lyxose [periplasm] => H+ [cytosol] + L-Lyxose [cytosol]
   Genes: rhaT

180. D-Malate transport via proton symport (2 H) (periplasm) (MALDt2_2pp)
   2 H+ [periplasm] + D-Malate [periplasm] => 2 H+ [cytosol] + D-Malate [cytosol]
   Genes: dctA

181. Sn-Glycerol 2-phosphate transport via ABC system (periplasm) (GLYC2Pabcpp)
   ATP [cytosol] + Glycerol 2-phosphate [periplasm] + H2O [cytosol] => ADP [cytosol] + Glycerol 2-phosphate [cytosol] + H+ [cytosol] + Phosphate [cytosol]
   Genes: ugpA and ugpB and ugpC and ugpE

182. Maltohexaose transport via ABC system (periplasm) (MALTHXabcpp)
   ATP [cytosol] + H2O [cytosol] + Maltohexaose [periplasm] => ADP [cytosol] + H+ [cytosol] + Maltohexaose [cytosol] + Phosphate [cytosol]
   Genes: malE and malF and malG and malK

183. Maltopentaose transport via ABC system (periplasm) (MALTPTabcpp)
   ATP [cytosol] + H2O [cytosol] + Maltopentaose [periplasm] => ADP [cytosol] + H+ [cytosol] + Maltopentaose [cytosol] + Phosphate [cytosol]
   Genes: malE and malF and malG and malK

184. Maltotriose transport via ABC system (periplasm) (MALTTRabcpp), EC 3.6.3
   ATP [cytosol] + H2O [cytosol] + Maltotriose [periplasm] => ADP [cytosol] + H+ [cytosol] + Maltotriose [cytosol] + Phosphate [cytosol]
   Genes: malE and malF and malG and malK

185. Maltotetraose transport via ABC system (periplasm) (MALTTTRabcpp), EC 3.6.3
   ATP [cytosol] + H2O [cytosol] + Maltotetraose [periplasm] => ADP [cytosol] + H+ [cytosol] + Maltotetraose [cytosol] + Phosphate [cytosol]
   Genes: malE and malF and malG and malK

186. Sn-Glycerol 3-phosphate transport via ABC system (periplasm) (GLYC3Pabcpp), EC 3.6.3.20
   ATP [cytosol] + Glycerol 3-phosphate [periplasm] + H2O [cytosol] => ADP [cytosol] + Glycerol 3-phosphate [cytosol] + H+ [cytosol] + Phosphate [cytosol]
   Genes: ugpA and ugpB and ugpC and ugpE

187. Melibiose transport in via antiport (periplasm) (MELIBt3ipp)
   H+ [periplasm] + Melibiose [cytosol] => H+ [cytosol] + Melibiose [periplasm]
   Genes: sotB

188. Methanol reversible transport via diffusion (periplasm) (MEOHtrpp)
   Methanol [periplasm] <=> Methanol [cytosol]
   Genes: none (spontaneous)

189. D-methionine transport via ABC system (periplasm) (METDabcpp)
   ATP [cytosol] + H2O [cytosol] + D-Methionine [periplasm] => ADP [cytosol] + H+ [cytosol] + D-Methionine [cytosol] + Phosphate [cytosol]
   Genes: metI and metN and metQ

190. L-methionine R-oxide transport via ABC system (periplasm) (METSOX2abcpp)
   ATP [cytosol] + H2O [cytosol] + L-methionine-R-sulfoxide [periplasm] => ADP [cytosol] + H+ [cytosol] + L-methionine-R-sulfoxide [cytosol] + Phosphate [cytosol]

191. L-methionine S-oxide transport via ABC system (periplasm) (METSOX1abcpp)
   ATP [cytosol] + H2O [cytosol] + L-Methionine Sulfoxide [periplasm] => ADP [cytosol] + H+ [cytosol] + L-Methionine Sulfoxide [cytosol] + Phosphate [cytosol]

192. Methanesulfonate transport via ABC system (periplasm) (MSO3abcpp)
   ATP [cytosol] + H2O [cytosol] + Methanesulfonate [periplasm] => ADP [cytosol] + H+ [cytosol] + Methanesulfonate [cytosol] + Phosphate [cytosol]
   Genes: ycbO and ycbE and ycbM

193. Nicotinic acid uptake (periplasm) (NACtpp)
   Nicotinate [periplasm] => Nicotinate [cytosol]

194. L-methionine transport via ABC system (periplasm) (METabcpp)
   ATP [cytosol] + H2O [cytosol] + L-Methionine [periplasm] => ADP [cytosol] + H+ [cytosol] + L-Methionine [cytosol] + Phosphate [cytosol]
   Genes: metI and metN and metQ

195. NMN permease (periplasm) (NMNPtpp)
   NMN [periplasm] => NMN [cytosol]
   Genes: pnuC

196. NMN transport via NMN glycohydrolase (periplasm) (NMNt7pp), EC 3.2.2.14
   H2O [cytosol] + NMN [periplasm] => H+ [cytosol] + Nicotinamide [cytosol] + Alpha-D-Ribose 5-phosphate [cytosol]

197. Orotate transport via proton symport (2 H) (periplasm) (OROTt2_2pp)
   2 H+ [periplasm] + Orotate [periplasm] => 2 H+ [cytosol] + Orotate [cytosol]
   Genes: dctA

198. Phosphatidate transport via ABC system (n-C12:0, periplasm) (PA120abcpp)
   ATP [cytosol] + H2O [cytosol] + 1,2-didodecanoyl-sn-glycerol 3-phosphate [cytosol] => ADP [cytosol] + H+ [cytosol] + 1,2-didodecanoyl-sn-glycerol 3-phosphate [periplasm] + Phosphate [cytosol]
   Genes: msbA

199. Phosphatidate transport via ABC system (n-C14:0, periplasm) (PA140abcpp)
   ATP [cytosol] + H2O [cytosol] + 1,2-ditetradecanoyl-sn-glycerol 3-phosphate [cytosol] => ADP [cytosol] + H+ [cytosol] + 1,2-ditetradecanoyl-sn-glycerol 3-phosphate [periplasm] + Phosphate [cytosol]
   Genes: msbA

200. Phosphatidate transport via ABC system (n-C14:1, periplasm) (PA141abcpp)
   ATP [cytosol] + H2O [cytosol] + 1,2-ditetradec-7-enoyl-sn-glycerol 3-phosphate [cytosol] => ADP [cytosol] + H+ [cytosol] + 1,2-ditetradec-7-enoyl-sn-glycerol 3-phosphate [periplasm] + Phosphate [cytosol]
   Genes: msbA

201. Phosphatidate transport via ABC system (n-C16:0, periplasm) (PA160abcpp)
   ATP [cytosol] + H2O [cytosol] + 1,2-dihexadecanoyl-sn-glycerol 3-phosphate [cytosol] => ADP [cytosol] + H+ [cytosol] + 1,2-dihexadecanoyl-sn-glycerol 3-phosphate [periplasm] + Phosphate [cytosol]
   Genes: msbA

202. Phosphatidate transport via ABC system (n-C16:1, periplasm) (PA161abcpp)
   ATP [cytosol] + H2O [cytosol] + 1,2-dihexadec-9-enoyl-sn-glycerol 3-phosphate [cytosol] => ADP [cytosol] + H+ [cytosol] + 1,2-dihexadec-9-enoyl-sn-glycerol 3-phosphate [periplasm] + Phosphate [cytosol]
   Genes: msbA

203. Phosphatidate transport via ABC system (n-C18:0, periplasm) (PA180abcpp)
   ATP [cytosol] + H2O [cytosol] + 1,2-dioctadecanoyl-sn-glycerol 3-phosphate [cytosol] => ADP [cytosol] + H+ [cytosol] + 1,2-dioctadecanoyl-sn-glycerol 3-phosphate [periplasm] + Phosphate [cytosol]
   Genes: msbA

204. Phosphatidate transport via ABC system (n-C18:1, periplasm) (PA181abcpp)
   ATP [cytosol] + H2O [cytosol] + 1,2-dioctadec-11-enoyl-sn-glycerol 3-phosphate [cytosol] => ADP [cytosol] + H+ [cytosol] + 1,2-dioctadec-11-enoyl-sn-glycerol 3-phosphate [periplasm] + Phosphate [cytosol]
   Genes: msbA

205. Phenylacetaldehyde reversible transport via proton symport (periplasm) (PACALDt2rpp)
   H+ [periplasm] + Phenylacetaldehyde [periplasm] <=> H+ [cytosol] + Phenylacetaldehyde [cytosol]

206. Phosphatidylethanolamine transport via ABC system (n-C12:0, periplasm) (PE120abcpp)
   ATP [cytosol] + H2O [cytosol] + Phosphatidylethanolamine (didodecanoyl, n-C12:0) [cytosol] => ADP [cytosol] + H+ [cytosol] + Phosphatidylethanolamine (didodecanoyl, n-C12:0) [periplasm] + Phosphate [cytosol]
   Genes: msbA

207. Phosphatidylethanolamine transport via ABC system (n-C14:0, periplasm) (PE140abcpp)
   ATP [cytosol] + H2O [cytosol] + Phosphatidylethanolamine (ditetradecanoyl, n-C14:0) [cytosol] => ADP [cytosol] + H+ [cytosol] + Phosphatidylethanolamine (ditetradecanoyl, n-C14:0) [periplasm] + Phosphate [cytosol]
   Genes: msbA

208. Phosphatidylethanolamine transport via ABC system (n-C14:1, periplasm) (PE141abcpp)
   ATP [cytosol] + H2O [cytosol] + Phosphatidylethanolamine (ditetradec-7-enoyl, n-C14:1) [cytosol] => ADP [cytosol] + H+ [cytosol] + Phosphatidylethanolamine (ditetradec-7-enoyl, n-C14:1) [periplasm] + Phosphate [cytosol]
   Genes: msbA

209. Phosphatidylethanolamine transport via ABC system (n-C16:0, periplasm) (PE160abcpp)
   ATP [cytosol] + H2O [cytosol] + Phosphatidylethanolamine (dihexadecanoyl, n-C16:0) [cytosol] => ADP [cytosol] + H+ [cytosol] + Phosphatidylethanolamine (dihexadecanoyl, n-C16:0) [periplasm] + Phosphate [cytosol]
   Genes: msbA

210. Phosphatidylethanolamine transport via ABC system (n-C16:1, periplasm) (PE161abcpp)
   ATP [cytosol] + H2O [cytosol] + Phosphatidylethanolamine (dihexadec-9enoyl, n-C16:1) [cytosol] => ADP [cytosol] + H+ [cytosol] + Phosphatidylethanolamine (dihexadec-9enoyl, n-C16:1) [periplasm] + Phosphate [cytosol]
   Genes: msbA

211. Phosphatidylethanolamine transport via ABC system (n-C18:0, periplasm) (PE180abcpp)
   ATP [cytosol] + H2O [cytosol] + Phosphatidylethanolamine (dioctadecanoyl, n-C18:0) [cytosol] => ADP [cytosol] + H+ [cytosol] + Phosphatidylethanolamine (dioctadecanoyl, n-C18:0) [periplasm] + Phosphate [cytosol]
   Genes: msbA

212. Phosphatidylethanolamine transport via ABC system (n-C18:1, periplasm) (PE181abcpp)
   ATP [cytosol] + H2O [cytosol] + Phosphatidylethanolamine (dioctadec-11-enoyl, n-C18:1) [cytosol] => ADP [cytosol] + H+ [cytosol] + Phosphatidylethanolamine (dioctadec-11-enoyl, n-C18:1) [periplasm] + Phosphate [cytosol]
   Genes: msbA

213. Phosphatidylglycerol transport via ABC system (n-C12:0, periplasm) (PG120abcpp)
   ATP [cytosol] + H2O [cytosol] + Phosphatidylglycerol (didodecanoyl, n-C12:0) [cytosol] => ADP [cytosol] + H+ [cytosol] + Phosphatidylglycerol (didodecanoyl, n-C12:0) [periplasm] + Phosphate [cytosol]
   Genes: msbA

214. Phosphatidylglycerol transport via ABC system (n-C14:0, periplasm) (PG140abcpp)
   ATP [cytosol] + H2O [cytosol] + Phosphatidylglycerol (ditetradecanoyl, n-C14:0) [cytosol] => ADP [cytosol] + H+ [cytosol] + Phosphatidylglycerol (ditetradecanoyl, n-C14:0) [periplasm] + Phosphate [cytosol]
   Genes: msbA

215. Phosphatidylglycerol transport via ABC system (n-C14:1, periplasm) (PG141abcpp)
   ATP [cytosol] + H2O [cytosol] + Phosphatidylglycerol (ditetradec-7-enoyl, n-C14:1) [cytosol] => ADP [cytosol] + H+ [cytosol] + Phosphatidylglycerol (ditetradec-7-enoyl, n-C14:1) [periplasm] + Phosphate [cytosol]
   Genes: msbA

216. Phosphatidylglycerol transport via ABC system (n-C16:0, periplasm) (PG160abcpp)
   ATP [cytosol] + H2O [cytosol] + Phosphatidylglycerol (dihexadecanoyl, n-C16:0) [cytosol] => ADP [cytosol] + H+ [cytosol] + Phosphatidylglycerol (dihexadecanoyl, n-C16:0) [periplasm] + Phosphate [cytosol]
   Genes: msbA

217. Phosphatidylglycerol transport via ABC system (n-C16:1, periplasm) (PG161abcpp)
   ATP [cytosol] + H2O [cytosol] + Phosphatidylglycerol (dihexadec-9-enoyl, n-C16:1) [cytosol] => ADP [cytosol] + H+ [cytosol] + Phosphatidylglycerol (dihexadec-9-enoyl, n-C16:1) [periplasm] + Phosphate [cytosol]
   Genes: msbA

218. Phosphatidylglycerol transport via ABC system (n-C18:0, periplasm) (PG180abcpp)
   ATP [cytosol] + H2O [cytosol] + Phosphatidylglycerol (dioctadecanoyl, n-C18:0) [cytosol] => ADP [cytosol] + H+ [cytosol] + Phosphatidylglycerol (dioctadecanoyl, n-C18:0) [periplasm] + Phosphate [cytosol]
   Genes: msbA

219. Phosphatidylglycerol transport via ABC system (n-C18:1, periplasm) (PG181abcpp)
   ATP [cytosol] + H2O [cytosol] + Phosphatidylglycerol (dioctadec-11-enoyl, n-C18:1) [cytosol] => ADP [cytosol] + H+ [cytosol] + Phosphatidylglycerol (dioctadec-11-enoyl, n-C18:1) [periplasm] + Phosphate [cytosol]
   Genes: msbA

220. Protoheme transport via ABC system (periplasm) (PHEMEabcpp), EC 3.6.3.41
   ATP [cytosol] + H2O [cytosol] + Protoheme [cytosol] => ADP [cytosol] + H+ [cytosol] + Protoheme [periplasm] + Phosphate [cytosol]
   Genes: ccmA and ccmB and ccmC and ccmD and ccmE

221. Phosphatidylglycerophosphate transport via ABC system (n-C12:0, periplasm) (PGP120abcpp)
   ATP [cytosol] + H2O [cytosol] + Phosphatidylglycerophosphate (didodecanoyl, n-C12:0) [cytosol] => ADP [cytosol] + H+ [cytosol] + Phosphatidylglycerophosphate (didodecanoyl, n-C12:0) [periplasm] + Phosphate [cytosol]
   Genes: msbA

222. Phosphatidylglycerophosphate transport via ABC system (n-C14:0, periplasm) (PGP140abcpp)
   ATP [cytosol] + H2O [cytosol] + Phosphatidylglycerophosphate (ditetradecanoyl, n-C14:0) [cytosol] => ADP [cytosol] + H+ [cytosol] + Phosphatidylglycerophosphate (ditetradecanoyl, n-C14:0) [periplasm] + Phosphate [cytosol]
   Genes: msbA

223. Phosphatidylglycerophosphate transport via ABC system (n-C14:1, periplasm) (PGP141abcpp)
   ATP [cytosol] + H2O [cytosol] + Phosphatidylglycerophosphate (ditetradec-7-enoyl, n-C14:1) [cytosol] => ADP [cytosol] + H+ [cytosol] + Phosphatidylglycerophosphate (ditetradec-7-enoyl, n-C14:1) [periplasm] + Phosphate [cytosol]
   Genes: msbA

224. L-phenylalanine reversible transport via proton symport (periplasm) (PHEt2rpp)
   H+ [periplasm] + L-Phenylalanine [periplasm] <=> H+ [cytosol] + L-Phenylalanine [cytosol]
   Genes: yddG or aroP or pheP

225. Phosphatidylglycerophosphate transport via ABC system (n-C16:0, periplasm) (PGP160abcpp)
   ATP [cytosol] + H2O [cytosol] + Phosphatidylglycerophosphate (dihexadecanoyl, n-C16:0) [cytosol] => ADP [cytosol] + H+ [cytosol] + Phosphatidylglycerophosphate (dihexadecanoyl, n-C16:0) [periplasm] + Phosphate [cytosol]
   Genes: msbA

226. Phosphatidylglycerophosphate transport via ABC system (n-C16:1, periplasm) (PGP161abcpp)
   ATP [cytosol] + H2O [cytosol] + Phosphatidylglycerophosphate (dihexadec-9-enoyl, n-C16:1) [cytosol] => ADP [cytosol] + H+ [cytosol] + Phosphatidylglycerophosphate (dihexadec-9-enoyl, n-C16:1) [periplasm] + Phosphate [cytosol]
   Genes: msbA

227. Phosphatidylglycerophosphate transport via ABC system (n-C18:0, periplasm) (PGP180abcpp)
   ATP [cytosol] + H2O [cytosol] + Phosphatidylglycerophosphate (dioctadecanoyl, n-C18:0) [cytosol] => ADP [cytosol] + H+ [cytosol] + Phosphatidylglycerophosphate (dioctadecanoyl, n-C18:0) [periplasm] + Phosphate [cytosol]
   Genes: msbA

228. Phosphatidylglycerophosphate transport via ABC system (n-C18:1, periplasm) (PGP181abcpp)
   ATP [cytosol] + H2O [cytosol] + Phosphatidylglycerophosphate (dioctadec-11-enoyl, n-C18:1) [cytosol] => ADP [cytosol] + H+ [cytosol] + Phosphatidylglycerophosphate (dioctadec-11-enoyl, n-C18:1) [periplasm] + Phosphate [cytosol]
   Genes: msbA

229. Pantothenate sodium symporter (periplasm) (PNTOt4pp)
   Sodium [periplasm] + (R)-Pantothenate [periplasm] => Sodium [cytosol] + (R)-Pantothenate [cytosol]
   Genes: panF

230. Propanal transport via channel (periplasm) (PPALtpp)
   Propanal [cytosol] <=> Propanal [periplasm]

231. Na+/Propionate symporter (periplasm) (PPAt4pp)
   Sodium [periplasm] + Propionate (n-C3:0) [periplasm] => Sodium [cytosol] + Propionate (n-C3:0) [cytosol]
   Genes: putP

232. Mannitol transport via PEP:Pyr PTS (periplasm) (MNLptspp)
   D-Mannitol [periplasm] + Phosphoenolpyruvate [cytosol] => D-Mannitol 1-phosphate [cytosol] + Pyruvate [cytosol]
   Genes: mtlA and ptsH and ptsI

233. 3-phenylpropionate transport via proton symport, reversible (periplasm) (PPPNt2rpp)
   H+ [periplasm] + Phenylpropanoate [periplasm] <=> H+ [cytosol] + Phenylpropanoate [cytosol]
   Genes: hcaT

234. Manganese (Mn+2) transport in via proton symport (periplasm) (MNt2pp)
   H+ [periplasm] + Manganese [periplasm] => H+ [cytosol] + Manganese [cytosol]
   Genes: mntH

235. L-Prolinylglycine (Pro-Gly) transport via ABC system (periplasm) (PROGLYabcpp)
   ATP [cytosol] + H2O [cytosol] + L-Prolinylglycine [periplasm] => ADP [cytosol] + H+ [cytosol] + Phosphate [cytosol] + L-Prolinylglycine [cytosol]
   Genes: dppA and dppB and dppC and dppD and dppF

236. L-proline transport via ABC system (periplasm) (PROabcpp)
   ATP [cytosol] + H2O [cytosol] + L-Proline [periplasm] => ADP [cytosol] + H+ [cytosol] + Phosphate [cytosol] + L-Proline [cytosol]
   Genes: proV and proW and proX

237. L-proline reversible transport via proton symport (periplasm) (PROt2rpp)
   H+ [periplasm] + L-Proline [periplasm] <=> H+ [cytosol] + L-Proline [cytosol]
   Genes: proP

238. Na+/Proline-L symporter (periplasm) (PROt4pp)
   Sodium [periplasm] + L-Proline [periplasm] => Sodium [cytosol] + L-Proline [cytosol]
   Genes: putP

239. Putrescine transport via ABC system (periplasm) (PTRCabcpp), EC 3.6.3.31
   ATP [cytosol] + H2O [cytosol] + Putrescine [periplasm] => ADP [cytosol] + H+ [cytosol] + Phosphate [cytosol] + Putrescine [cytosol]
   Genes: (potF and potG and potH and potI) or (potA and potB and potC and potD) or (ydcS and ydcT and ydcU and UTI89_C1662)

240. Putrescine/ornithine antiporter (periplasm) (PTRCORNt7pp)
   Ornithine [cytosol] + Putrescine [periplasm] <=> Ornithine [periplasm] + Putrescine [cytosol]
   Genes: potE

241. Arginine/ornithine antiporter (periplasm) (ARGORNt7pp)
   L-Arginine [periplasm] + Ornithine [cytosol] <=> L-Arginine [cytosol] + Ornithine [periplasm]
   Genes: ydgI

242. Arginine/agmatine antiport (periplasm) (ARGAGMt7pp)
   Agmatine [cytosol] + L-Arginine [periplasm] <=> Agmatine [periplasm] + L-Arginine [cytosol]
   Genes: yjdE

243. L-arginine transport out via proton antiport (cytoplasm to periplasm) (ARGt3pp)
   L-Arginine [cytosol] + H+ [periplasm] => L-Arginine [periplasm] + H+ [cytosol]
   Genes: yggA

244. L-arginine transport via ABC system (periplasm) (ARGabcpp), EC 3.6.3.21
   L-Arginine [periplasm] + ATP [cytosol] + H2O [cytosol] => ADP [cytosol] + L-Arginine [cytosol] + H+ [cytosol] + Phosphate [cytosol]
   Genes: (argT and hisM and hisP and hisQ) or (artI and artJ and artM and artP and artQ)

245. Ornithine transport via ABC system (periplasm) (ORNabcpp), EC 3.6.3.21
   ATP [cytosol] + H2O [cytosol] + Ornithine [periplasm] => ADP [cytosol] + H+ [cytosol] + Ornithine [cytosol] + Phosphate [cytosol]
   Genes: argT and hisM and hisP and hisQ

246. Putrescine transport in via proton symport (PTRCt2pp)
   H+ [periplasm] + Putrescine [periplasm] => H+ [cytosol] + Putrescine [cytosol]
   Genes: puuP or potE

247. D-ribose transport via ABC system (periplasm) (RIBabcpp), EC 3.6.3.17
   ATP [cytosol] + H2O [cytosol] + D-Ribose [periplasm] => ADP [cytosol] + H+ [cytosol] + Phosphate [cytosol] + D-Ribose [cytosol]
   Genes: (yjfF and ytfQ and ytfR and ytfT) or (rbsA and rbsB and UTI89_C4305 and rbsD) or (alsA and yjcX and alsC)

248. Pyridoxamine import (PYDAMtpp)
   Pyridoxamine [periplasm] => Pyridoxamine [cytosol]

249. Pyridoxine import (PYDXNtpp)
   Pyridoxine [periplasm] => Pyridoxine [cytosol]

250. Pyridoxal import (PYDXtpp)
   Pyridoxal [periplasm] => Pyridoxal [cytosol]

251. L-rhamnose transport via proton symport (periplasm) (RMNtpp)
   H+ [periplasm] + L-Rhamnose [periplasm] => H+ [cytosol] + L-Rhamnose [cytosol]
   Genes: rhaT

252. Quinate transport (periplasm) (QUIN2tpp)
   Quinate [periplasm] <=> Quinate [cytosol]

253. Thiol:disulfide reductase (DsbC) (TDSR1)
   Protein disulfide isomerase II (oxidized) [periplasm] + Fused thiol:disulfide interchange protein (reduced) [cytosol] => Protein disulfide isomerase II (reduced) [periplasm] + Fused thiol:disulfide interchange protein (oxidized) [cytosol]
   Genes: dsbC and dsbD

254. Thiol:disulfide reductase (DsbG) (TDSR2)
   Fused thiol:disulfide interchange protein (reduced) [cytosol] + Periplasmic disulfide isomerase/thiol-disulphide oxidase (oxidized) [periplasm] => Fused thiol:disulfide interchange protein (oxidized) [cytosol] + Periplasmic disulfide isomerase/thiol-disulphide oxidase (reduced) [periplasm]
   Genes: dsbD and dsbG

255. Thymidine transport in via proton symport (periplasm) (THMDt2pp_copy1)
   H+ [periplasm] + Thymidine [periplasm] => H+ [cytosol] + Thymidine [cytosol]
   Genes: nupC or nupG

256. Thymidine transport in via proton symport (periplasm) (THMDt2pp_copy2)
   H+ [periplasm] + Thymidine [periplasm] <=> H+ [cytosol] + Thymidine [cytosol]
   Genes: xapB

257. Thiamine transport via ABC system (periplasm) (THMabcpp)
   ATP [cytosol] + H2O [cytosol] + Thiamin [periplasm] => ADP [cytosol] + H+ [cytosol] + Phosphate [cytosol] + Thiamin [cytosol]
   Genes: tbpA and thiP and thiQ

258. Sucrose transport via PEP:Pyr  (periplasm) (SUCptspp)
   Phosphoenolpyruvate [cytosol] + Sucrose [periplasm] => Pyruvate [cytosol] + Sucrose 6-phosphate [cytosol]
   Genes: crr and UTI89_C2761 and ptsH and ptsI

259. Sulfoacetate transport via ABC system (periplasm) (SULFACabcpp)
   ATP [cytosol] + H2O [cytosol] + Sulfoacetate [periplasm] => ADP [cytosol] + H+ [cytosol] + Phosphate [cytosol] + Sulfoacetate [cytosol]
   Genes: ycbO and ycbE and ycbM

260. Thymine transport out via proton antiport (periplasm) (THYMt3pp)
   H+ [periplasm] + Thymine [cytosol] => H+ [cytosol] + Thymine [periplasm]

261. D-tartrate transport via proton symport (3 H) (periplasm) (TARTt2_3pp)
   3 H+ [periplasm] + D-tartrate [periplasm] => 3 H+ [cytosol] + D-tartrate [cytosol]
   Genes: dcuB

262. Taurine transport via ABC system (periplasm) (TAURabcpp), EC 3.6.3.36
   ATP [cytosol] + H2O [cytosol] + Taurine [periplasm] => ADP [cytosol] + H+ [cytosol] + Phosphate [cytosol] + Taurine [cytosol]
   Genes: tauA and tauB and tauC

263. D-sorbitol transport via PEP:Pyr PTS (periplasm) (SBTptspp)
   Phosphoenolpyruvate [cytosol] + D-Sorbitol [periplasm] => Pyruvate [cytosol] + D-Sorbitol 6-phosphate [cytosol]
   Genes: ptsH and ptsI and srlA and srlB and srlE

264. Trehalose transport via PEP:Pyr PTS (periplasm) (TREptspp), EC 2.7.1.69
   Phosphoenolpyruvate [cytosol] + Trehalose [periplasm] => Pyruvate [cytosol] + Alpha,alpha'-Trehalose 6-phosphate [cytosol]
   Genes: crr and ptsH and ptsI and treB

265. L-tryptophan reversible transport via proton symport (periplasm) (TRPt2rpp)
   H+ [periplasm] + L-Tryptophan [periplasm] <=> H+ [cytosol] + L-Tryptophan [cytosol]
   Genes: mtr or tnaB or yddG or aroP

266. L-tyrosine reversible transport via proton symport (periplasm) (TYRt2rpp)
   H+ [periplasm] + L-Tyrosine [periplasm] <=> H+ [cytosol] + L-Tyrosine [cytosol]
   Genes: yddG or tyrP or aroP or pheP

267. Uracil transport in via proton symport (periplasm) (URAt2pp_copy1)
   H+ [periplasm] + Uracil [periplasm] => H+ [cytosol] + Uracil [cytosol]
   Genes: uraA

268. Uracil transport in via proton symport (periplasm) (URAt2pp_copy2)
   H+ [periplasm] + Uracil [periplasm] <=> H+ [cytosol] + Uracil [cytosol]
   Genes: rutG

269. Urea transport via facilitate diffusion (periplasm) (UREAtpp)
   Urea [periplasm] <=> Urea [cytosol]
   Genes: glpF

270. Uridine transport in via proton symport (periplasm) (URIt2pp_copy1)
   H+ [periplasm] + Uridine [periplasm] => H+ [cytosol] + Uridine [cytosol]
   Genes: nupC or nupG

271. Uridine transport in via proton symport (periplasm) (URIt2pp_copy2)
   H+ [periplasm] + Uridine [periplasm] <=> H+ [cytosol] + Uridine [cytosol]
   Genes: xapB

272. L-valine transport via ABC system (periplasm) (VALabcpp)
   ATP [cytosol] + H2O [cytosol] + L-Valine [periplasm] => ADP [cytosol] + H+ [cytosol] + Phosphate [cytosol] + L-Valine [cytosol]
   Genes: livF and livG and livH and livJ and livM

273. L-valine reversible transport via proton symport (periplasm) (VALt2rpp)
   H+ [periplasm] + L-Valine [periplasm] <=> H+ [cytosol] + L-Valine [cytosol]
   Genes: brnQ or (ygaH and ygaZ)

274. Xanthine reversible transport (periplasm) (XANtpp)
   Xanthine [periplasm] <=> Xanthine [cytosol]

275. Xanthine transport in via proton symport (periplasm) (XANt2pp)
   H+ [periplasm] + Xanthine [periplasm] => H+ [cytosol] + Xanthine [cytosol]
   Genes: yicE or ygfO

276. Xanthosine transport via proton symport (periplasm) (XTSNt2rpp)
   H+ [periplasm] + Xanthosine [periplasm] <=> H+ [cytosol] + Xanthosine [cytosol]
   Genes: xapB

277. L-xylulose transport in via proton symport (periplasm) (XYLUt2pp)
   H+ [periplasm] + L-Xylulose [periplasm] => H+ [cytosol] + L-Xylulose [cytosol]
   Genes: yiaM and yiaN and yiaO

278. D-xylose transport via ABC system (periplasm) (XYLabcpp)
   ATP [cytosol] + H2O [cytosol] + D-Xylose [periplasm] => ADP [cytosol] + H+ [cytosol] + Phosphate [cytosol] + D-Xylose [cytosol]
   Genes: xylF and xylG and xylH

279. L-serine reversible transport via proton symport (periplasm) (SERt2rpp)
   H+ [periplasm] + L-Serine [periplasm] <=> H+ [cytosol] + L-Serine [cytosol]
   Genes: sdaC or tdcC

280. L-serine via sodium symport (periplasm) (SERt4pp)
   Sodium [periplasm] + L-Serine [periplasm] => Sodium [cytosol] + L-Serine [cytosol]
   Genes: ygjU

281. 4-hydroxy-L-threonine transport (4HTHRtrpp)
   4-Hydroxy-L-threonine [periplasm] + H+ [periplasm] <=> 4-Hydroxy-L-threonine [cytosol] + H+ [cytosol]
   Genes: tdcC

282. Shikimate transport in via proton symport (periplasm) (SKMt2pp)
   H+ [periplasm] + Shikimate [periplasm] => H+ [cytosol] + Shikimate [cytosol]
   Genes: shiA

283. 1-deoxy-d-xyluose transport (DXYLUDtpp)
   1-deoxy-D-xylulose [periplasm] + H+ [periplasm] => 1-deoxy-D-xylulose [cytosol] + H+ [cytosol]

284. N-Acetyl-D-galactosamine transport via PEP:Pyr PTS  (periplasm) (ACGALptspp)
   N-Acetyl-D-galactosamine [periplasm] + Phosphoenolpyruvate [cytosol] => N Acetyl D galactosamine 6 phosphate [cytosol] + Pyruvate [cytosol]
   Genes: agaV and UTI89_C3563 and UTI89_C3564 and UTI89_C3565 and UTI89_C3566

285. L-arabinose transport via ABC system (periplasm) (ARBabcpp), EC 3.6.3.17
   L-Arabinose [periplasm] + ATP [cytosol] + H2O [cytosol] => ADP [cytosol] + L-Arabinose [cytosol] + H+ [cytosol] + Phosphate [cytosol]
   Genes: araF and araG and araH

286. L-arabinose transport via proton symport (periplasm) (ARBt2rpp)
   L-Arabinose [periplasm] + H+ [periplasm] <=> L-Arabinose [cytosol] + H+ [cytosol]
   Genes: araE

287. L-arabinose transport via proton antiport (periplasm) (ARBt3ipp)
   L-Arabinose [cytosol] + H+ [periplasm] => L-Arabinose [periplasm] + H+ [cytosol]
   Genes: sotB

288. Lysine/Cadaverine antiporter (periplasm) (CADVtpp)
   1,5-Diaminopentane [cytosol] + H+ [periplasm] + L-Lysine [periplasm] => 1,5-Diaminopentane [periplasm] + H+ [cytosol] + L-Lysine [cytosol]
   Genes: cadB

289. L-lysine transport out via proton antiport (cytoplasm to periplasm) (LYSt3pp)
   H+ [periplasm] + L-Lysine [cytosol] => H+ [cytosol] + L-Lysine [periplasm]
   Genes: yggA

290. L-lysine transport via ABC system (periplasm) (LYSabcpp), EC 3.6.3.21
   ATP [cytosol] + H2O [cytosol] + L-Lysine [periplasm] => ADP [cytosol] + H+ [cytosol] + L-Lysine [cytosol] + Phosphate [cytosol]
   Genes: argT and hisM and hisP and hisQ

291. L-lysine transport in via proton symport (periplasm) (LYSt2pp)
   H+ [periplasm] + L-Lysine [periplasm] => H+ [cytosol] + L-Lysine [cytosol]
   Genes: lysP

292. Citrate transport out via proton antiport (periplasm) (CITt3pp)
   Citrate [cytosol] + H+ [periplasm] => Citrate [periplasm] + H+ [cytosol]

293. Citrate transport via succinate antiport (periplasm) (CITt7pp)
   Citrate [periplasm] + Succinate [cytosol] => Citrate [cytosol] + Succinate [periplasm]
   Genes: citT

294. Succinate transport via proton symport (2 H) (periplasm) (SUCCt2_2pp)
   2 H+ [periplasm] + Succinate [periplasm] => 2 H+ [cytosol] + Succinate [cytosol]
   Genes: dctA

295. Succinate:aspartate antiporter (periplasm) (SUCASPtpp)
   L-Aspartate [periplasm] + Succinate [cytosol] => L-Aspartate [cytosol] + Succinate [periplasm]
   Genes: dcuA or dcuB or dcuC Closed in the default model.

296. Succintate transport via proton symport (3 H) (periplasm) (SUCCt2_3pp)
   3 H+ [periplasm] + Succinate [periplasm] => 3 H+ [cytosol] + Succinate [cytosol]
   Genes: dcuB or dcuA

297. Succinate transport out via proton antiport (periplasm) (SUCCt3pp)
   H+ [periplasm] + Succinate [cytosol] => H+ [cytosol] + Succinate [periplasm]

298. Tartrate/succinate antiporter (periplasm) (TARTRt7pp)
   Succinate [cytosol] + L-tartrate [periplasm] <=> Succinate [periplasm] + L-tartrate [cytosol]
   Genes: ygjE

299. Succinate:fumarate antiporter (periplasm) (SUCFUMtpp)
   Fumarate [periplasm] + Succinate [cytosol] => Fumarate [cytosol] + Succinate [periplasm]
   Genes: dcuB or dcuC or dcuA Closed in the default model.

300. Succinate:malate antiporter (periplasm) (SUCMALtpp)
   L-Malate [periplasm] + Succinate [cytosol] => L-Malate [cytosol] + Succinate [periplasm]
   Genes: dcuA or dcuB or dcuC Closed in the default model.

301. L-malate transport out via proton antiport (periplasm) (MALt3pp)
   H+ [periplasm] + L-Malate [cytosol] => H+ [cytosol] + L-Malate [periplasm]

302. Malate transport via proton symport (2 H) (periplasm) (MALt2_2pp)
   2 H+ [periplasm] + L-Malate [periplasm] => 2 H+ [cytosol] + L-Malate [cytosol]
   Genes: dctA

303. Malate transport via proton symport (3 H) (periplasm) (MALt2_3pp)
   3 H+ [periplasm] + L-Malate [periplasm] => 3 H+ [cytosol] + L-Malate [cytosol]
   Genes: dcuB or dcuA

304. Succinate:D-tartrate antiporter (periplasm) (SUCTARTtpp)
   Succinate [cytosol] + D-tartrate [periplasm] => Succinate [periplasm] + D-tartrate [cytosol]
   Genes: dcuB Closed in the default model.

305. L-cysteine export via ABC system (cytoplasm to periplasm) (CYSabc2pp), EC 3.6.3.21
   ATP [cytosol] + L-Cysteine [cytosol] + H2O [cytosol] => ADP [cytosol] + L-Cysteine [periplasm] + H+ [cytosol] + Phosphate [cytosol]
   Genes: cydC and cydD

306. L-cysteine uptake via ABC system (periplasm) (CYSabcpp), EC 3.6.3.21
   ATP [cytosol] + L-Cysteine [periplasm] + H2O [cytosol] => ADP [cytosol] + L-Cysteine [cytosol] + H+ [cytosol] + Phosphate [cytosol]

307. L-cysteine export via facilitated transport (CYStpp)
   L-Cysteine [cytosol] => L-Cysteine [periplasm]
   Genes: yfiK or ydeD

308. D-carnitine transport via ABC system (periplasm) (CRNDabcpp)
   ATP [cytosol] + D-Carnitine [periplasm] + H2O [cytosol] => ADP [cytosol] + D-Carnitine [cytosol] + H+ [cytosol] + Phosphate [cytosol]
   Genes: proV and proW and proX

309. D-carnitine outward transport (H+ antiport) (CRNDt2rpp)
   D-Carnitine [periplasm] + H+ [periplasm] <=> D-Carnitine [cytosol] + H+ [cytosol]
   Genes: proP

310. L-carnitine/D-carnitine antiporter (periplasm) (CRNt8pp)
   D-Carnitine [cytosol] + L-Carnitine [periplasm] => D-Carnitine [periplasm] + L-Carnitine [cytosol]
   Genes: caiT

311. Formate transport via proton symport (uptake only, periplasm) (FORt2pp)
   Formate [periplasm] + H+ [periplasm] => Formate [cytosol] + H+ [cytosol]
   Genes: focA

312. Formate transport via diffusion (cytoplasm to periplasm) (FORtppi)
   Formate [cytosol] => Formate [periplasm]
   Genes: focA

313. Glutathione export via ABC system (cytoplasm to periplasm) (GTHRDabc2pp)
   ATP [cytosol] + Reduced glutathione [cytosol] + H2O [cytosol] => ADP [cytosol] + Reduced glutathione [periplasm] + H+ [cytosol] + Phosphate [cytosol]
   Genes: cydC and cydD

314. Reduced glutathione via ABC system (periplasm) (GTHRDabcpp)
   ATP [cytosol] + Reduced glutathione [periplasm] + H2O [cytosol] => ADP [cytosol] + Reduced glutathione [cytosol] + H+ [cytosol] + Phosphate [cytosol]
   Genes: UTI89_C0832 and UTI89_C0833 and yliC and UTI89_C0835

315. Lactose transport via proton aniport (periplasm) (LCTSt3ipp)
   H+ [periplasm] + Lactose [cytosol] => H+ [cytosol] + Lactose [periplasm]
   Genes: yeiO or sotB

316. Lactose transport via proton symport (periplasm) (LCTStpp)
   H+ [periplasm] + Lactose [periplasm] <=> H+ [cytosol] + Lactose [cytosol]
   Genes: lacY

317. Spermidine transport via ABC system (periplasm) (SPMDabcpp), EC 3.6.3.31
   ATP [cytosol] + H2O [cytosol] + Spermidine [periplasm] => ADP [cytosol] + H+ [cytosol] + Phosphate [cytosol] + Spermidine [cytosol]
   Genes: (potA and potB and potC and potD) or (ydcS and ydcT and ydcU and UTI89_C1662)

318. Spermidine transport out via proton antiport (periplasm) (SPMDt3pp)
   H+ [periplasm] + Spermidine [cytosol] => H+ [cytosol] + Spermidine [periplasm]
   Genes: ydgE and ydgF

319. L-threonine transport via ABC system (periplasm) (THRabcpp)
   ATP [cytosol] + H2O [cytosol] + L-Threonine [periplasm] => ADP [cytosol] + H+ [cytosol] + Phosphate [cytosol] + L-Threonine [cytosol]
   Genes: livF and livG and livH and livJ and livM

320. L-threonine efflux transport via proton antiport (periplasm) (THRt2pp)
   H+ [periplasm] + L-Threonine [cytosol] => H+ [cytosol] + L-Threonine [periplasm]
   Genes: ybiF or UTI89_C4387

321. L-threonine reversible transport via proton symport (periplasm) (THRt2rpp)
   H+ [periplasm] + L-Threonine [periplasm] <=> H+ [cytosol] + L-Threonine [cytosol]
   Genes: tdcC

322. L-threonine  via sodium symport (periplasm) (THRt4pp)
   Sodium [periplasm] + L-Threonine [periplasm] => Sodium [cytosol] + L-Threonine [cytosol]
   Genes: ygjU

323. D-arabinose transport via proton antiport (periplasm) (DARBt3ipp)
   D Arabinose [cytosol] + H+ [periplasm] => D Arabinose [periplasm] + H+ [cytosol]
   Genes: sotB

324. D-arabinose transport via proton symport (periplasm) (DARBt2rpp)
   D Arabinose [periplasm] + H+ [periplasm] <=> D Arabinose [cytosol] + H+ [cytosol]
   Genes: araE

325. D-arabinose transport via ABC system (periplasm) (DARBabcpp)
   D Arabinose [periplasm] + ATP [cytosol] + H2O [cytosol] => ADP [cytosol] + D Arabinose [cytosol] + H+ [cytosol] + Phosphate [cytosol]
   Genes: araF and araG and araH